Polyphenols bind G4-Quadruplex structures and act as epigenetic modifiers with anti-cancer effects
Polyphenols bind G4-Quadruplex structures and act as epigenetic modifiers with anti-cancer effects. Marco Antonio Meraz-Rodriguez, et al. EXCLI J. 2025;24(NA). PMC12436681, F4

The Complex Pathway of Dietary Polyphenols: From the Diet to Target Cells. A) Functional foods and nutraceuticals are polyphenols-rich sources. B) Polyphenols are ingested and subjected to different processes in the gastrointestinal tract, including absorption, metabolism, and systemic bioavailability. C) Polyphenols reach target tissues and accumulate within the cells, modifying the G4s at oncogenes, leading to epigenetic regulation and anticancer effects
